Caption: Classical pathway (left) and nonclassical pathway (right) of testosterone and other androgenic steroids acting on somatic cells.Source: Adapted from Walker.AR, androgen receptor; ARE, androgen response elements; CREB, cAMP(cyclic adenosine monophosphate) responsive element binding protein; EGFR, Epidermal growth factor receptor; HSP, heat-shock protein; P, Phosphate; T, testosterone.
Paper: Understanding and managing the suppression of spermatogenesis caused by testosterone replacement therapy (TRT) and anabolic–androgenic steroids (AAS). Ankit Desai, et al. Ther Adv Urol. 2022 Jan-Dec;14:17562872221105017. PMC9243576, F2
Pathway figure: Understanding and managing the suppression of spermatogenesis caused by testosterone replacement therapy (TRT) and anabolic–androgenic steroids (AAS)
